# Inflammatory bowel disease - Homo sapiens (human)
KEGG pathway hsa05321
Organism: Homo sapiens (human) (Eukaryotes > Animals > Mammals > Primates)
Class: Human Diseases > Immune disease

Inflammatory bowel disease (IBD), which includes Crohn disease (CD) and ulcerative colitis (UC), is characterized by chronic inflammation of the gastrointestinal tract due to environmental and genetic factors, infectious microbes, and the dysregulated immune system. Although many environmental factors (for example, geographic locations, smoking, etc.) affect the development of IBD, the most crucial might be the luminal (external) environment of the epithelial cells. There are pathogens that are found in increasing frequency in IBD. The microbial components such as flagellin, peptidoglycan, and lipopolysaccharide are recognized by receptors such as toll-like receptors (TLRs) and nucleotide-binding oligomerization domain (NOD) proteins, and also by antigen-presenting cells (APCs) in genetically susceptible host. The TLR recognition triggers the activation of NF-kappaB, leading to an inflammatory response. APC-expressed gene NOD2 has been associated with Crohn disease. In case of mutations of NOD2, negative regulation of IL-12 production is reduced with the stimulation of muramyl dipeptide (MDP), leading to CD. In addition, the APC mediates the differentiation of naive T cells into effector T cells (Th1, Th17, Th2) and natural killer T (NKT) cells. Th1 and Th17 cells produce high levels of IFN-gamma and IL-17, -22, respectively, both of which promote CD. In contrast, Th2 cells produce IL-4, -5, -10, which together with IL-13 from NKT induce UC.

Interactions and regulation
- TLR5 activates NFKB1/RELA.
- NFKB1/RELA induces expression of TNF.
- TLR2 activates NFKB1/RELA.
- TLR4 activates NFKB1/RELA.
- IFNG activates IFNGR1/IFNGR2.
- IFNGR1/IFNGR2 activates STAT1.
- STAT1 induces expression of TBX21.
- TBX21 inhibits and induces expression of IL4 and IL5.
- TBX21 induces expression of IL12RB2.
- IL12RB2 activates STAT4.
- IL12RB2 indirectly induces expression of IL18RAP/IL18R1.
- STAT4 induces expression of IL2.
- IL18RAP/IL18R1 indirectly activates JUN and NFKB1/RELA.
- JUN induces expression of IFNG.
- NFKB1/RELA induces expression of IFNG.
- IL18 activates IL18RAP/IL18R1.
- NFKB1/RELA induces expression of IL12A/IL12B.
- IL12A/IL12B activates IL12RB2 and IL12RB1.
- IL12RB1 activates STAT4.
- IL12RB1 indirectly induces expression of IL18RAP/IL18R1.
- TGFB1/TGFB2/TGFB3 indirectly activates SMAD2/SMAD3.
- IL6 indirectly activates STAT3.
- STAT3 induces expression of IL21.
- IL21 activates IL21R.
- IL21R activates STAT3.
- STAT3 indirectly activates IL23R.
- IL23R activates STAT3.
- STAT3 induces expression of RORC and RORA.
- RORA induces expression of IL17F/IL17A and IL22.
- RORC induces expression of IL17F/IL17A and IL22.
- FOXP3 inhibits RORC.
- IL23A activates IL23R and IL12RB1.
- IL12RB1 activates STAT3.
- IL4 activates IL4R and IL2RG.
- IL2RG activates STAT6.
- STAT6 induces expression of GATA3 and IL10.
- GATA3 indirectly induces expression of IL4.
- GATA3 induces expression of IL5 and IL13.
- GATA3 indirectly inhibits IFNG.
- IL4R activates STAT6.
- MAF induces expression of IL4.
- NFATC1 induces expression of IL4.
- TGFB1/TGFB2/TGFB3 indirectly activates FOXP3.

Genes
- IL17F (112744): interleukin 17F [K05494]
- IL23R (149233): interleukin 23 receptor [K05065]
- GATA3 (2625): GATA binding protein 3 [K17895]
- TBX21 (30009): T-box transcription factor 21 [K10166]
- HLA-DMA (3108): major histocompatibility complex, class II, DM alpha [K06752]
- HLA-DMB (3109): major histocompatibility complex, class II, DM beta [K06752]
- HLA-DOA (3111): major histocompatibility complex, class II, DO alpha [K06752]
- HLA-DOB (3112): major histocompatibility complex, class II, DO beta [K06752]
- HLA-DPA1 (3113): major histocompatibility complex, class II, DP alpha 1 [K06752]
- HLA-DPB1 (3115): major histocompatibility complex, class II, DP beta 1 [K06752]
- HLA-DQA1 (3117): major histocompatibility complex, class II, DQ alpha 1 [K06752]
- HLA-DQA2 (3118): major histocompatibility complex, class II, DQ alpha 2 [K06752]
- HLA-DQB1 (3119): major histocompatibility complex, class II, DQ beta 1 [K06752]
- HLA-DQB2 (3120): major histocompatibility complex, class II, DQ beta 2 [K06752]
- HLA-DRA (3122): major histocompatibility complex, class II, DR alpha [K06752]
- HLA-DRB1 (3123): major histocompatibility complex, class II, DR beta 1 [K06752]
- HLA-DRB3 (3125): major histocompatibility complex, class II, DR beta 3 [K06752]
- HLA-DRB4 (3126): major histocompatibility complex, class II, DR beta 4 [K06752]
- HLA-DRB5 (3127): major histocompatibility complex, class II, DR beta 5 [K06752]
- IFNG (3458): interferon gamma [K04687]
- IFNGR1 (3459): interferon gamma receptor 1 [K05132]
- IFNGR2 (3460): interferon gamma receptor 2 [K05133]
- IL1A (3552): interleukin 1 alpha [K04383]
- IL1B (3553): interleukin 1 beta [K04519]
- IL2 (3558): interleukin 2 [K05429]
- IL2RG (3561): interleukin 2 receptor subunit gamma [K05070]
- IL4 (3565): interleukin 4 [K05430]
- IL4R (3566): interleukin 4 receptor [K05071]
- IL5 (3567): interleukin 5 [K05428]
- IL6 (3569): interleukin 6 [K05405]
- IL10 (3586): interleukin 10 [K05443]
- IL12A (3592): interleukin 12A [K05406]
- IL12B (3593): interleukin 12B [K05425]
- IL12RB1 (3594): interleukin 12 receptor subunit beta 1 [K05063]
- IL12RB2 (3595): interleukin 12 receptor subunit beta 2 [K05064]
- IL13 (3596): interleukin 13 [K05435]
- IL17A (3605): interleukin 17A [K05489]
- IL18 (3606): interleukin 18 [K05482]
- JUN (3725): Jun proto-oncogene, AP-1 transcription factor subunit [K04448]
- SMAD2 (4087): SMAD family member 2 [K04500]
- SMAD3 (4088): SMAD family member 3 [K04500, K23605]
- MAF (4094): MAF bZIP transcription factor [K09035]
- NFATC1 (4772): nuclear factor of activated T cells 1 [K04446]
- NFKB1 (4790): nuclear factor kappa B subunit 1 [K02580]
- IL21R (50615): interleukin 21 receptor [K05075]
- IL22 (50616): interleukin 22 [K05445]
- FOXP3 (50943): forkhead box P3 [K10163]
- IL23A (51561): interleukin 23 subunit alpha [K05426]
- IL21 (59067): interleukin 21 [K05434]
- RELA (5970): RELA proto-oncogene, NF-kB subunit [K04735]
- RORA (6095): RAR related orphan receptor A [K08532]
- RORC (6097): RAR related orphan receptor C [K08534]
- NOD2 (64127): nucleotide binding oligomerization domain containing 2 [K10165]
- STAT1 (6772): signal transducer and activator of transcription 1 [K11220]
- STAT3 (6774): signal transducer and activator of transcription 3 [K04692]
- STAT4 (6775): signal transducer and activator of transcription 4 [K11222]
- STAT6 (6778): signal transducer and activator of transcription 6 [K11225]
- TGFB1 (7040): transforming growth factor beta 1 [K13375]
- TGFB2 (7042): transforming growth factor beta 2 [K13376]
- TGFB3 (7043): transforming growth factor beta 3 [K13377]
- TLR2 (7097): toll like receptor 2 [K10159]
- TLR4 (7099): toll like receptor 4 [K10160]
- TLR5 (7100): toll like receptor 5 [K10168]
- TNF (7124): tumor necrosis factor [K03156]
- IL18RAP (8807): interleukin 18 receptor accessory protein [K05174]
- IL18R1 (8809): interleukin 18 receptor 1 [K05173]

Diseases
- Inflammatory bowel disease (IBD) (H01227)

Drugs
- Adalimumab (USAN/INN); Infliximab (USAN/INN); Golimumab (USAN/INN)

Related pathways
- Cytokine-cytokine receptor interaction; Antigen processing and presentation; Toll-like receptor signaling pathway; NOD-like receptor signaling pathway; JAK-STAT signaling pathway; Th17 cell differentiation; T cell receptor signaling pathway

References
- Melmed GY and Targan SR. Future biologic targets for IBD: potentials and pitfalls. Nat Rev Gastroenterol Hepatol 7:110-7 (2010) doi:10.1038/nrgastro.2009.218
- Shih DQ and Targan SR. Immunopathogenesis of inflammatory bowel disease. World J Gastroenterol 14:390-400 (2008) doi:10.3748/wjg.14.390
- Baumgart DC and Carding SR. Inflammatory bowel disease: cause and immunobiology. Lancet 369:1627-40 (2007) doi:10.1016/S0140-6736(07)60750-8
- Strober W et al. Signalling pathways and molecular interactions of NOD1 and NOD2. Nat Rev Immunol 6:9-20 (2006) doi:10.1038/nri1747
- Matricon J et al. Immunopathogenesis of inflammatory bowel disease. Self Nonself 1:299-309 (2010) doi:10.4161/self.1.4.13560
- Agnello D et al. Cytokines and transcription factors that regulate T helper cell differentiation: new players and new insights. J Clin Immunol 23:147-61 (2003) doi:10.1023/A:1023381027062
- Glimcher LH and Murphy KM. Lineage commitment in the immune system: the T helper lymphocyte grows up. Genes Dev 14:1693-711 (2000) doi:10.1101/gad.14.14.1693
- Neurath MF et al. The role of Th1/Th2 polarization in mucosal immunity. Nat Med 8:567-73 (2002) doi:10.1038/nm0602-567
- Afkarian M et al. T-bet is a STAT1-induced regulator of IL-12R expression in naive CD4+ T cells. Nat Immunol 3:549-57 (2002) doi:10.1038/ni794
- Sartor RB. Microbial influences in inflammatory bowel diseases. Gastroenterology 134:577-94 (2008) doi:10.1053/j.gastro.2007.11.059
- Yoshimoto T et al. IL-12 up-regulates IL-18 receptor expression on T cells, Th1 cells, and B cells: synergism with IL-18 for IFN-gamma production. J Immunol 161:3400-7 (1998) PMID:9759857
- Hur SJ et al. Review of natural products actions on cytokines in inflammatory bowel disease. Nutr Res 32:801-16 (2012) doi:10.1016/j.nutres.2012.09.013
- Bettelli E et al. Induction and effector functions of T(H)17 cells. Nature 453:1051-7 (2008) doi:10.1038/nature07036
- Ivanov II et al. Transcriptional regulation of Th17 cell differentiation. Semin Immunol 19:409-17 (2007) doi:10.1016/j.smim.2007.10.011
- Di Cesare A et al. The IL-23/Th17 axis in the immunopathogenesis of psoriasis. J Invest Dermatol 129:1339-50 (2009) doi:10.1038/jid.2009.59
- Jetten AM. Retinoid-related orphan receptors (RORs): critical roles in development, immunity, circadian rhythm, and cellular metabolism. Nucl Recept Signal 7:e003 (2009) doi:10.1621/nrs.07003
- Bene L et al. Cellular and molecular mechanisms in the two major forms of inflammatory bowel disease. Pathol Oncol Res 17:463-72 (2011) doi:10.1007/s12253-011-9397-4
